linarin
Homo sapiens, Comparative Toxicogenomics Database, MeSH C008282

Interactions in context:
- linarin inhibits the reaction [Bleomycin results in increased secretion of IL6 protein] (PMID 28299617)
